Dihydralazine sulfate
KEGG drug D07830
Also called: Dihydralazine hydrogen sulfate; Nepresol (TN)

## Properties
- Formula: C8H10N6. H2SO4
- Exact mass: 288.0641
- Mol weight: 288.29

## Efficacy
- Antihypertensive, Vasodilator (peripheric)

## Class
- Cardiovascular agent
- DG02046  Hydrazinophthalazine derivative

## Classification
- Anatomical Therapeutic Chemical (ATC) classification > C CARDIOVASCULAR SYSTEM > C02 ANTIHYPERTENSIVES > C02D ARTERIOLAR SMOOTH MUSCLE, AGENTS ACTING ON > C02DB Hydrazinophthalazine derivatives > C02DB01 Dihydralazine
- Drug groups > Cardiovascular agent > DG02046  Hydrazinophthalazine derivative > DG00260  Dihydralazine

## Comment
- Hydrazinophthalazine derivative
- ATC code: C02DB01
- Chemical structure group: DG00260

## Cross-references
- CAS: 7327-87-9
- PubChem: 96024527
- LigandBox: D07830
- NIKKAJI: J220.363D
